A lipid-related gene of Saccharomyces cerevisiae S288c (LIPID MAPS Proteome Database).

EC Number: 1.11.1.15
Catalytic Activity: 2 R'-SH + ROOH = R'-S-S-R' + H(2)O + ROH
Catalytic Activity: 2 R'-SH + ROOH = R'-S-S-R' + H(2)O + ROH. {ECO:0000269 PubMed:18767166}.
Function: Involved in oxidative stress response and redox homeostasis. Functions as a sensor and transducer of hydroperoxide stress. In response to hydroperoxide stress it oxidizes (activates) the transcription activator YAP1, which is involved in transcription activation of genes of the oxidative stress response pathway. May also play a direct role in hydroperoxide scavenging, being the most active of three closely related S.cerevisiae peroxiredoxins (GPX1, GPX2, and HYP1/GPX3) with respect to peroxide and lipid hydroperoxide reduction. The three enzymes are not required for the glutaredoxin-mediated antioxidant function. In the presence of peroxides, HYP1 is directly oxidized at Cys-36 to form a cysteine sulfenic acid (-SOH). Cys-36-SOH then forms either an intramolecular disulfide bond (Cys-36 with Cys-82) or a transient, intermolecular disulfide bond with 'Cys-598' of YAP1, which is further resolved into a YAP1 intramolecular disulfide bond ('Cys-303' with 'Cys-598') and a reduced Cys-36 in HYP1/GPX3. {ECO:0000269 PubMed:10480913, ECO:0000269 PubMed:11445588, ECO:0000269 PubMed:11875065, ECO:0000269 PubMed:12437921, ECO:0000269 PubMed:12517450, ECO:0000269 PubMed:12743123, ECO:0000269 PubMed:14556853, ECO:0000269 PubMed:9315326}.
Induction: In contrast to the other two peroxiredoxins, HYP1/GPX3 expression is constitutive, not stress-induced
Induction: In contrast to the other two peroxiredoxins, HYP1/GPX3 expression is constitutive, not stress-induced. {ECO:0000269 PubMed:10480913}.
Ptm: Reversible disulfide bond formation between Cys-36 and Cys-82 upon peroxide reduction; probably reverted by thioredoxin (TRX2).
Similarity: Belongs to the glutathione peroxidase family
Similarity: Belongs to the glutathione peroxidase family. {ECO:0000305}.
Subcellular Location: Cytoplasm. Mitochondrion intermembrane space. Peroxisome matrix.
Subunit: Interacts with YAP1 and probably YBP1
Subunit: Interacts with YAP1 and probably YBP1. {ECO:0000269 PubMed:12743123}.
KEGG pathways: Arachidonic acid metabolism; Glutathione metabolism
Reactome pathways: Arachidonic acid metabolism; Cellular responses to stress; Detoxification of Reactive Oxygen Species; Metabolism; Metabolism of lipids and lipoproteins; Synthesis of 15-eicosatetraenoic acid derivatives
GO function: glutathione peroxidase activity (IDA); peroxiredoxin activity (IEA); phospholipid-hydroperoxide glutathione peroxidase activity (IDA)
GO process: cellular response to oxidative stress (IMP)
GO component: intracellular (IPI); mitochondrial intermembrane space (IDA); peroxisomal matrix (IDA)
Domains: Glutathione peroxidase; Glutathione peroxidase active site; Glutathione peroxidase conserved site; Thioredoxin-like fold

Together, these records describe HYR1, peroxiredoxin HYR1 (Saccharomyces cerevisiae S288c).